Curated chemical-gene interactions, Comparative Toxicogenomics Database
Organism: Canis lupus familiaris

Interactions in context:
- the compound inhibits the reaction [CYP2E1 protein affects the metabolism of Toluene] (PMID 8592870)

Compound: Fomepizole (MeSH D000077604)
